Carbamazepine <=> 2-Hydroxycarbamazepine
KEGG reaction R08317

Equation
Carbamazepine <=> 2-Hydroxycarbamazepine

Compounds
  Carbamazepine (C06868, C15H12N2O)
  2-Hydroxycarbamazepine (C16601, C15H12N2O2)

Substrate-product pairs
  Carbamazepine / 2-Hydroxycarbamazepine (RC00490)

Pathways
  Drug metabolism - cytochrome P450 (map00982)

Comment
  P450
  incomplete reaction
